# Osteosarcoma cells
Organism: Homo sapiens
Source: Vesiclepedia, tissue

Members (225):
1. A2M, AARS1, ACLY, ACTB, ACTN1, ACTN4, ACTR3, ADAM10, AHCY, AK1, ALDOA, ALPL, ANXA1, ANXA11, ANXA2, ANXA4, ANXA5, ANXA6, ANXA7, APMAP, ARF1, ARHGDIA, ARHGEF2, ATIC, ATP11C, ATP1A1, ATP1B1, ATP1B3, ATP2B4, ATP6V0D1, BASP1, BSG, CACNA2D1, CAPZA1, CAPZB, CAV1, CCN1, CCT2, CCT3, CCT4, CCT5, CCT7, CD59, CD81, CFL1, CHP1, CKB, CLIC1, CLIC4, CLTC
2. COPA, CORO1C, CPNE3, CTHRC1, CTNNA1, CTNNB1, CTSD, CYFIP1, CYRIB, DDAH1, DDAH2, DPYSL2, EEF2, EHD4, EIF4B, ENO1, EPB41L2, EPHB2, FARP1, FASN, FERMT2, FLNA, FLOT1, GAPDH, GDI2, GLO1, GNA13, GNAI2, GNB2, GPI, GSTM3, GSTP1, H1-5, HAPLN1, HLA-A, HSP90AB1, HSPA4, HSPA5, HSPA8, HSPH1, IDH1, IGF2R, ITGA1, ITGA3, ITGA5, ITGAV, ITGB1, ITGB5, LAMP1, LAP3
3. LDHA, LDHB, LNPEP, LRP1, M6PR, MARCKS, MARCKSL1, MDH1, MELTF, MME, MRC2, MSN, MTAP, MVP, MYL6, MYO1B, MYO1C, MYOF, NAALAD2, NAPA, NCSTN, NPEPPS, PANX3, PDCD6IP, PFN1, PGAM1, PGD, PGK1, PHOSPHO1, PITPNB, PKM, PLS3, PLSCR1, PPA1, PPIA, PPIB, PPP2CA, PPP2R1A, PRDX1, PRDX6, PRKAR2A, PSMA1, PSMA2, PSMA4, PSMA6, PSMB1, PSMB3, PSMB4, PSMB5, PSMB6
4. PSMB7, PTGFRN, PTK7, RAB13, RAB1A, RAB1B, RAB21, RAB23, RAB2A, RAB35, RAB5C, RAB7A, RAB8B, RAC3, RACK1, RAP1A, RAP1B, RAP2A, RDX, RHOA, RPL12, RPL17, RPL18A, RPL3, RPL6, RPL9P8, RPLP0, RPLP2, RPN1, RPS11, RPS14, RPS17, RPS2, RPS3, RPS5, RPS6, RPS8, RPSA, RRAS, RTN4, SCARB2, SDCBP, SEPTIN2, SF3B3, SLC1A4, SLC1A5, SLC38A2, SLC44A1, SLC7A1, SORT1
5. SRI, STOM, STX4, STXBP1, TAGLN2, TARS1, TCP1, TFRC, THY1, TKT, TMED10, TMEM119, TSPAN15, TUBA1C, UBA1, VCL, VCP, VDAC3, VPS28, VPS37B, VTN, YWHAE, YWHAG, YWHAH, YWHAZ